Reaction: (S)-lactate (CHEBI:16651) + 2 iron(3+) (CHEBI:29034) => 2 iron(2+) (CHEBI:29033) + pyruvate (CHEBI:15361) + 2 hydron (CHEBI:15378)

Catalytic residues:
- Tyr334 (Tyr254 in PDB 1fcb chain A, CATH 3.20.20.70): electrostatic stabiliser, hydrogen bond donor
- Asp362 (Asp282 in PDB 1fcb chain A, CATH 3.20.20.70): electrostatic stabiliser, hydrogen bond acceptor
- His453 (His373 in PDB 1fcb chain A, CATH 3.20.20.70): hydrogen bond acceptor, hydrogen bond donor, proton acceptor, proton donor

Mechanism proposal 1 (rating 3 of 3): The enzyme catalyses the oxidation of lactate to pyruvate. In the wild type enzyme the OH and CH bond cleavages in lactate are highly asynchronous. The lactate hydroxyl proton is abstracted by His 373 to form the alkoxide either early in the reaction or in a pre-equilibrium. The developing charge on the oxygen is stabilised by Tyr254. The hydride is then transferred to the flavin, forming pyruvate.
Step 1. His373 deprotonates the alcohol of the lactate which eliminates a hydride ion that is added to FAD.
Step 2. A single electron is transferred from the FAD to the haem cofactor.
Step 3. The haem cofactor transfers the electron to ferricytochrome c.
Step 4. Water deprotonates the FAD, initiating the second single electron transfer from FAD to the haem cofactor.
Step 5. The haem cofactor transfers the electron to ferricytochrome c.
Step 6. Water deprotonates His373 in an inferred return step.
Chemical components: native state of cofactor regenerated, overall reactant used, inferred reaction step, overall product formed, native state of enzyme regenerated, hydride transfer, aromatic bimolecular nucleophilic addition, electron transfer, radical formation, cofactor used, bimolecular elimination, intermediate formation, proton transfer, radical termination
References: (PMID:15260495); (PMID:11559361); (PMID:11170421); (PMID:17563122); (PMID:1980477); (PMID:25416784)

Mechanism proposal 2 (rating 2 of 3): In this proposal, the His373 abstracts the alpha carbon's proton, forming a negatively charged intermediate, which then eliminates the hydride.
Step 1. His373 abstracts a proton from the pyruvate substrate.
Step 2. The enolate undergoes rearrangment to eliminate a hydride from the hydroxyl group of the substrate.
Step 3. A single electron is transferred from the FAD to the haem cofactor.
Step 4. The haem cofactor transfers the electron to ferricytochrome c.
Step 5. Water deprotonates the FAD, initiating the second single electron transfer from FAD to the haem cofactor.
Step 6. The haem cofactor transfers the electron to ferricytochrome c.
Step 7. Water deprotonates His373 in an inferred return step.
Chemical components: native state of cofactor regenerated, inferred reaction step, native state of enzyme regenerated, hydride transfer, unimolecular elimination by the conjugate base, electron transfer, radical formation, cofactor used, intermediate formation, proton transfer, radical termination
References: (PMID:14967029); (PMID:15260495)

The enzyme is L-lactate dehydrogenase (cytochrome) (EC 1.1.2.3), M-CSA entry 102. Reference protein: CYB2 (P00175) of Saccharomyces cerevisiae (strain ATCC 204508 / S288c) (Baker's yeast).
The flavo-cytochrome enzyme is a lactate dehydrogenase that catalyses the transfer of a hydride equivalent from its hydroxy acid substrate to the enzyme bound flavin, and thence to proteins of the mitochondrial electron transport chain via a bound cytochrome. The enzyme contains two domains, the flavin domain, capable of converting lactate to pyruvate by itself, and the heme domain which contains the prosthetic group involved in electron transfer from the reduced flavin to an acceptor cytochrome.
